Pathway: Xenobiotic degradation
Organism: Syntrophorhabdus aromaticivorans (strain DSM 17771 / JCM 13376 / UI)

Class: Xenobiotic degradation

Member: Isophthalyl-CoA decarboxylase, gene SynarDRAFT_0373, UniProt P0DYA7, EC 4.1.1.118
  isophthalyl-CoA + H(+) => benzoyl-CoA + CO2 [RHEA:61640] PMID:30647456
  Cofactors: prenylated FMN, a divalent metal cation, K(+)
  Regulation: Activity is inhibited by EDTA (PubMed:30647456). Decarboxylation is strongly impaired if the cell-free extract is exposed to air (PubMed:30647456).
  Function: Decarboxylase involved in the anaerobic degradation of isophthalate, a widely used industrial aromatic compound that has accumulated in the environment (PubMed:30647456). It catalyzes the decarboxylation of isophthalyl-CoA to benzoyl-CoA (PubMed:30647456). It cannot use o-phthalyl-CoA and terephthalyl-CoA (PubMed:30647456).
  Evidence for the pathway: curator inference (PMID:30647456)
Member: Isophthalate--CoA ligase, gene SynarDRAFT_0375, UniProt P0DYA6, EC 6.2.1.58
  isophthalate + ATP + CoA => isophthalyl-CoA + AMP + diphosphate [RHEA:61636] PMID:30647456
  Regulation: Not affected by EDTA (PubMed:30647456). Not inhibited by air exposure, indicating that the enzyme is oxygen-insensitive (PubMed:30647456).
  Evidence for the pathway: curator inference (PMID:30647456)
